OptFlux repository model iVW583: Glutathione metabolism
Organism: an organism that the file does not name
1 reaction and 1 gene.

reaction | equation | compartment | EC | gene rule | PMID
glutathione peroxidase | H2O2 + 2 RGT ⇌ OGT | cytoplasm | 1.11.1.9 | Contig2133.orf4 | -